Coenzyme A biosynthesis in Thermus thermophilus (strain ATCC 27634 / DSM 579 / HB8)

Class: Cofactor biosynthesis

Sub-pathway: CoA from (R)-pantothenate
Step 1 of 5: Type III pantothenate kinase, gene coaX (TTHA1374), UniProt Q5SIJ5, EC 2.7.1.33
  (R)-pantothenate + ATP = (R)-4'-phosphopantothenate + ADP + H(+) [RHEA:16373]
  Cofactors: NH4(+), K(+)
  Location: Cytoplasm
  Function: Catalyzes the phosphorylation of pantothenate (Pan), the first step in CoA biosynthesis.
  Evidence for the pathway: by sequence model
Step 4 of 5: Phosphopantetheine adenylyltransferase, gene coaD (TTHA0929), UniProt Q5SJS9, EC 2.7.7.3
  (R)-4'-phosphopantetheine + ATP + H(+) = 3'-dephospho-CoA + diphosphate [RHEA:19801]
  Cofactors: Mg(2+)
  Location: Cytoplasm
  Function: Reversibly transfers an adenylyl group from ATP to 4'-phosphopantetheine, yielding dephospho-CoA (dPCoA) and pyrophosphate.
  Evidence for the pathway: by sequence model
Step 5 of 5: Dephospho-CoA kinase, gene coaE (TTHA0926), UniProt Q56416, EC 2.7.1.24
  3'-dephospho-CoA + ATP = ADP + CoA + H(+) [RHEA:18245] PMID:15526298
  Location: Cytoplasm
  Evidence for the pathway: by sequence model
